Sinapine (cpd00690) in ModelSEED biochemistry

formula C16H24NO5, charge 1, mass 310.0; SMILES COc1cc(C=CC(=O)OCC[N+](C)(C)C)cc(OC)c1O; InChIKey HUJXHFRXWWGYQH-UHFFFAOYSA-O

Synonyms: 2-(4-hydroxy-3,5-dimethoxycinnamoyloxy)-N,N,N-trimethylethanaminium; 2-[(2E)-3-(4-hydroxy-3,5-dimethoxyphenyl)prop-2-enoyloxy]-N,N,N-trimethylethanaminium; O-sinapoylcholine; Sinapoylcholine; sinapoylcholine

KEGG C00933; MetaCyc O-SINAPOYLCHOLINE; ChEBI 16353

Formed in:
- Sinapine [inside] <=> Sinapine [outside] (rxn32281)
Consumed in:
- H2O + Sinapine => H+ + Choline + Sinapate (rxn01714, EC 3.1.1.49)
- D-Glucose + Sinapine <=> Choline + 1-O-Sinapoyl-beta-D-glucose (rxn02207, EC 2.3.1.91)
- beta-D-Glucose + Sinapine <=> Choline + 1-O-Sinapoyl-beta-D-glucose (rxn15389, EC 2.3.1.91)
- Sinapine + alpha-D-Glucose <=> Choline + 1-O-Sinapoyl-beta-D-glucose (rxn15390, EC 2.3.1.91)
- Sinapine => Choline + Sinapate (rxn31077)